Oxidative phosphorylation in Escherichia coli (strain K12)

Class: Energy metabolism

Member: Cytochrome bd-II ubiquinol oxidase subunit 2, gene appB (b0979), UniProt P26458, EC 7.1.1.3
  2 a ubiquinol + O2 + n H(+)(in) = 2 a ubiquinone + 2 H2O + n H(+)(out) [RHEA:30251]
  Cofactors: heme
  Regulation: Inhibited by cyanide; is more sensitive to cyanide than cytochrome bd-I oxidase.
  Location: Cell inner membrane; Multi-pass membrane protein
  Function: A terminal oxidase that catalyzes quinol-dependent, Na(+)-independent oxygen uptake. Prefers menadiol over other quinols although ubiquinol was not tested (PubMed:8626304). Generates a proton motive force using protons and electrons from opposite sides of the membrane to generate H(2)O, transferring 1 proton/electron.
Member: Cytochrome bd-II ubiquinol oxidase subunit 1, gene appC (b0978), UniProt P26459, EC 7.1.1.3
  2 a ubiquinol + O2 + n H(+)(in) = 2 a ubiquinone + 2 H2O + n H(+)(out) [RHEA:30251]
  Cofactors: heme
  Regulation: Inhibited by cyanide; is more sensitive to cyanide than cytochrome bd-I oxidase.
  Location: Cell inner membrane; Multi-pass membrane protein
  Function: A terminal oxidase that catalyzes quinol-dependent, Na(+)-independent oxygen uptake. Prefers menadiol over other quinols although ubiquinol was not tested (PubMed:8626304). Generates a proton motive force using protons and electrons from opposite sides of the membrane to generate H(2)O, transferring 1 proton/electron.
Member: Cytochrome bd-I ubiquinol oxidase subunit 1, gene cydA (b0733), UniProt P0ABJ9, EC 7.1.1.7
  2 a ubiquinol + O2(in) + 4 H(+)(in) = 2 a ubiquinone + 2 H2O(in) + 4 H(+)(out) [RHEA:40527] PMID:1850294, PMID:6307994
  Cofactors: heme b, heme d cis-diol
  Regulation: 90% inhibited by cyanide and 2-heptyl-4-hydroxyquinoline N-oxide, at 1 mM and 40 uM respectively.
  Location: Cell inner membrane; Multi-pass membrane protein
Member: Cytochrome bd-I ubiquinol oxidase subunit 2, gene cydB (b0734), UniProt P0ABK2, EC 7.1.1.7
  2 a ubiquinol + O2(in) + 4 H(+)(in) = 2 a ubiquinone + 2 H2O(in) + 4 H(+)(out) [RHEA:40527] PMID:1850294
  Cofactors: heme b, heme d cis-diol
  Regulation: 90% inhibited by cyanide and 2-heptyl-4-hydroxyquinoline N-oxide, at 1 mM and 40 uM respectively.
  Location: Cell inner membrane; Multi-pass membrane protein
Member: Cytochrome bd-I ubiquinol oxidase subunit X, gene cydX (b4515), UniProt P56100, EC 7.1.1.7
  2 a ubiquinol + O2(in) + 4 H(+)(in) = 2 a ubiquinone + 2 H2O(in) + 4 H(+)(out) [RHEA:40527]
  Location: Cell inner membrane; Single-pass membrane protein
